MNXR161590: Phospholipid: diacylglycerol acyltransferase (14:0/20:4(5Z,8Z,11Z,14Z)/16:1(9Z))

Reaction: 1,2-Diacyl-sn-glycerol(14:0/20:4(5Z,8Z,11Z,14Z)) + Phosphatidylethanolamine(18:0/16:1(9Z)) = Triacylglycerol (14:0/20:4(5Z,8Z,11Z,14Z)/16:1(9Z)) + 1-octadecanoyl-sn-glycero-3-phosphoethanolamine
Not balanced or not checked.

The same reaction in each source database:
- BiGG PLDAGAT_MYRS_ARA_HDE_PE_12_c (Phospholipid: diacylglycerol acyltransferase (14:0/20:4(5Z,8Z,11Z,14Z)/16:1(9Z))): 1-Acyl-sn-glycero-3-phosphoethanolamine (n-C18:0) + Triacylglycerol (14:0/20:4(5Z,8Z,11Z,14Z)/16:1(9Z)) = 1,2-Diacyl-sn-glycerol(14:0/20:4(5Z,8Z,11Z,14Z)) + Phosphatidylethanolamine(18:0/16:1(9Z))
